Sinomenium stem (JP19)
KEGG drug D06785
Also called: Powdered sinomenium stem and rhizome (Non-JPS); Fangji (TN)

[Properties]
Source: Sinomenium acutum
Component: (Sinomenine | Isosinomenine), Disinomenine, Sinactine, Tuduranine, Acutumine, Sinoacutine, Magnoflorine, Menisdaurilide, N-Demethyl-N-formyldehydronuciferine

[Efficacy]
Analgesic

[Classification]
Therapeutic category of drugs in Japan > 5  Crude drugs and Chinese medicine formulations > 51  Crude drugs > 510  Crude drugs > 5100  Crude drugs
Classification of Japanese OTC drugs > Agents for nervous and sensory systems > 03 Antipyretic analgesic agents
Classification of Japanese OTC drugs > Herbal preparations (not belonging to other categories) > 80 Herbal preparations (not belonging to other categories)
Risk category of Japanese OTC drugs > Second-class OTC drugs > Crude drugs > Sinomenium stem
Risk category of Japanese OTC drugs > Third-class OTC drugs > Crude drugs > Sinomenium stem
Traditional Chinese Medicine in Japan > Crude drugs > Drugs for dampness > Diuretic drugs
Crude drugs > Dicot plants: others > Menispermaceae (moonseed family)
Drugs listed in the Japanese Pharmacopoeia > Crude drugs
Drugs listed in the Japanese Pharmacopoeia > Crude drugs (non-JPS)

[Comment]
Menispermaceae (moonseed family) Sinomenium stem and rhizome
Major component: Sinomenine
Powdered product: Standards for non-pharmacopoeial crude drugs
Therapeutic category: 5100
Product: D06785<JP>

[Cross-references]
PubChem: 47208436
